SIP18, Sip18p (Saccharomyces cerevisiae S288c)
==============================================

Lipid-related gene in the LIPID MAPS Proteome Database (LMP007286). Gene ID 855213. UniProt P50263.

Synonyms: -
GO function: phospholipid binding (IDA)
GO process: cellular response to water deprivation (IMP)
GO component: cytoplasm (IDA)